One subsystem of iIS312_Amastigote, a genome-scale metabolic model of Trypanosoma cruzi Dm28c: 4 reactions and 4 genes.

reaction | equation | compartment | EC | gene rule | PMID
Arginase | L-Arginine + H2O => L Ornithine C5H13N2O2 + Urea | peroxisome/glyoxysome | - | TCDM_00553 | -
Arginyl-tRNA synthetase | L-Arginine + ATP C10H12N5O13P3 + TRNA(Arg) => AMP C10H12N5O7P + L-Arginyl-tRNA(Arg) + Diphosphate | cytosol | 6.1.1.19 | TCDM_04526 | -
Pyrroline-5-carboxylate reductase | 1-Pyrroline-5-carboxylate + 2 H+ + NADPH <=> NADP+ + L-Proline | cytosol | 1.5.1.2 | TCDM_02525 | -
Prolyl-tRNA synthetase | ATP C10H12N5O13P3 + L-Proline + TRNA(Pro) => AMP C10H12N5O7P + Diphosphate + L-Prolyl-tRNA(Pro) | cytosol | 6.1.1.15 | TCDM_05295 | -

Genes: TCDM_00553, TCDM_04526, TCDM_05295, TCDM_02525

Subsystem: *Arginine and Proline Metabolism